Organism: Homo sapiens

Complexes listed under this subunit:
1. [this subunit] x2 [PDB; PDB:7lfa, PDB:7lf7]

Subunit: APOL1